FLO9 (SGD:S000000059)
GO-CAM causal activity model. Organism: Saccharomyces cerevisiae S288C.

Annotated activities:
- FLO9 has D-mannose binding [PMID 7502576]
- FLO9 acts in cell-substrate adhesion [PMID 19087208]
- FLO9 acts in flocculation [PMID 19087208]
Other statements:
- FLO9 (located in fungal-type cell wall) [PMID 7502576]